Acetyl phosphate phosphohydrolase
KEGG reaction R00317

## Equation
Acetyl phosphate + H2O <=> Acetate + Orthophosphate

## Compounds
* H2O (C00001, H2O)
* Orthophosphate (C00009, H3PO4)
* Acetate (C00033, C2H4O2)
* Acetyl phosphate (C00227, C2H5O5P)

## Substrate-product pairs
* Acetate / Acetyl phosphate (RC00043)

## Pathways
* Pyruvate metabolism (map00620)
* Metabolic pathways (map01100)

## Enzymes
* acylphosphatase (EC 3.6.1.7)

## Orthologs
* acylphosphatase (acyP, K01512): human ACYP1, ACYP2; Arabidopsis AT5G03370; E. coli yccX
